A compound

[Properties]
  Formula: C13H18N2O2
  Exact mass: 234.1368
  Mol weight: 234.29

[Reactions]
  p-Coumaroyl-CoA + Putrescine <=> CoA + this compound (R09256, EC 2.3.1.-)

[Pathways]
  Arginine and proline metabolism (map00330)
  Metabolic pathways (map01100)

Name of this compound: p-Coumaroylputrescine
KEGG compound C18326

[Cross-references]
  CAS: 34136-53-3
  PubChem: 103061507
  ChEBI: 70431
